Glutamate biosynthesis IV

Organism: Oryza sativa
Source: Plant Reactome R-OSA-1119535; GO: L-glutamate biosynthetic process (GO:0097054)

Glutamate biosynthesis IV:
Glutamate biosynthesis from glutamine
Developed by Gramene.org

Part of: Amino acid biosynthesis

Steps:

1. glutamate synthesis (NADH dependent) plastidic
Inputs: NADH + H+ + L-Gln + 2OG
Outputs: NAD+ + 2 L-Glu
Compartment: plastid stroma
Enzyme or catalyst: glutamate synthase (NADH), glutamate synthase (NADH) activity (EC 1.4.1.14)
For rice growing in anaerobic water logged conditions ammonium is the preferred source of inorganic nitrogen, and the ammonium is assimilated by the coupled reactions of glutamine synthetase (GS) and the glutamate synthase (GOAT). In rice, there are two NADH-dependent GOGATs and one ferredoxin (Fd)-dependent GOGAT, NADH-GOGAT1 is reported to be important for primary NH4 assimilation in seedlings and in increasing tillering, whereas NADH-GOGAT2 is reported to be significant in remobilization of Nitrogen in senescing rice leaves. On the other hand the Fd-GOGAT is important for re-assimilation of phosphorespiratorily derived ammonium ions in the chloroplasts. This pathway depict the Glutamate biosynthesis catalyzed by the two NADH-dependent GOGATs
Developed by Gramene.org
Where:
  L-Gln = L-glutamine zwitterion
  2OG = 2-oxoglutarate(2-)
  L-Glu = L-glutamate(1-)
  glutamate synthase (NADH) = any of glutamate synthase 1 (NADH) (LOC_OS01G48960) (Os01g0681900), glutamate synthase 2 (NADH) (LOC_Os05g48200) (Os05g0555600)
PMID: 24634487, 24576214, 20213442
Follows, from another pathway: Formation of L-Gln from L-Glu in cytosol (in Glutamine biosynthesis I)

Genes (2): Os01g0681900, Os05g0555600